Data on one enzyme class from the literature (BRENDA) (part 1 of 2)
Reaction: ATP + H2O = ADP + phosphate

Lee, Y.J.; Wickner, R.B. AFG1, a new member of the SEC18-NSF, PAS1, CDC48-VCP, TBP family of ATPases (1992), Yeast, 8, 787-790.
Organisms: Saccharomyces cerevisiae
Reaction and mechanism: ATP + H2O = ADP + phosphate (an extremely diversified group of enzymes that use the energy of ATP hydrolysis to import and assemble peroxisome components into the organelle. Their molecular masses range from 25 to 600 kDa)
Natural substrates and products: ATP + H2O -> ADP + phosphate
Cloning: AFG1 gene sequenced

Tsukamoto, T.; Miura, S.; Nakai, T.; Yokota, S.; Shimozawa, N.; Suzuki, Y.; Orii, T.; Fujiki, Y.; Sakai, F.; Bogaki, A. Peroxisome assembly factor-2, a putative ATPase cloned by functional complementation on a peroxisome-deficient mammalian cell mutant (1995), Nature Genet., 11, 395-401.
Organisms: Cricetulus griseus, Homo sapiens, Komagataella pastoris, Saccharomyces cerevisiae, Rattus norvegicus
Reaction and mechanism: ATP + H2O = ADP + phosphate (an extremely diversified group of enzymes that use the energy of ATP hydrolysis to import and assemble peroxisome components into the organelle. Their molecular masses range from 25 to 600 kDa) [Cricetulus griseus, Homo sapiens, Rattus norvegicus, Saccharomyces cerevisiae, Komagataella pastoris]
Natural substrates and products: ATP + H2O -> ADP + phosphate [Cricetulus griseus, Homo sapiens, Rattus norvegicus, Saccharomyces cerevisiae, Komagataella pastoris]
Source tissue: brain [Homo sapiens]; fibroblast [Homo sapiens]; liver [Homo sapiens, Rattus norvegicus]
Molecular weight: 35000 Da (PAF-1) [Homo sapiens]
Cloning: PCR-based cDNA cloning of human PAF-2 to identify mutations in the PAF-2 gene of patients using a mammalian expression vector is under way [Homo sapiens]; peroxisome assembly factor-2 cloned from rat cDNA [Rattus norvegicus]
Application: medicine [Cricetulus griseus, Rattus norvegicus]; medicine (diagnosis of inherited peroxisome-deficient diseases such as Zellweger syndrome by functional complementation) [Homo sapiens]

Fukuda, S.; Shimozawa, N.; Suzuki, Y.; Zhang, Z.; Tomatsu, S.; Tsukamoto, T.; Hashiguchi, N.; Osumi, T.; Masuno, M.; Imaizumi, K.; Kuroki, Y.; Fujiki, Y.; Orii, T.; Kondo, N. Human peroxisome assembly factor-2 (PAF-2): a gene responsible for group C peroxisome biogenesis disorder in humans (1996), Am. J. Hum. Genet., 59, 1210-1220.
Organisms: Cricetulus griseus, Homo sapiens, Rattus norvegicus
Reaction and mechanism: ATP + H2O = ADP + phosphate (an extremely diversified group of enzymes that use the energy of ATP hydrolysis to import and assemble peroxisome components into the organelle. Their molecular masses range from 25 to 600 kDa) [Cricetulus griseus, Homo sapiens, Rattus norvegicus]
Natural substrates and products: ATP + H2O -> ADP + phosphate [Cricetulus griseus, Homo sapiens, Rattus norvegicus]
Source tissue: fibroblast [Homo sapiens]; liver [Homo sapiens, Rattus norvegicus]
Cloning: PCR amplification, full-length human PAF-2 cDNA cloned [Homo sapiens]; peroxisome assembly factor-2 cloned from rat cDNA [Rattus norvegicus]
Application: medicine [Cricetulus griseus, Rattus norvegicus]; medicine (development of gene therapy, restoring of peroxisome assemblyby gene transfer to fibroblasts of Zellweger syndrome group C patients) [Homo sapiens]

Zhang, Z.; Suzuki, Y.; Shimozawa, N.; Fukuda, S.; Imamura, A.; Tsukamoto, T.; Osumi, T.; Fujiki, Y.; Orii, T.; Wanders, R.J.; Barth, P.G.; Moser, H.W.; Paton, B.C.; Besley, G.T.; Kondo, N. Genomic structure and identification of 11 novel mutations of the PEX6 (peroxisome assembly factor-2) gene in patients with peroxisome biogenesis disorders (1999), Hum. Mutat., 13, 487-496.
Organisms: Homo sapiens, Rattus norvegicus
Reaction and mechanism: ATP + H2O = ADP + phosphate (an extremely diversified group of enzymes that use the energy of ATP hydrolysis to import and assemble peroxisome components into the organelle. Their molecular masses range from 25 to 600 kDa) [Homo sapiens, Rattus norvegicus]
Natural substrates and products: ATP + H2O -> ADP + phosphate [Homo sapiens, Rattus norvegicus]
Source tissue: fibroblast [Homo sapiens]; placenta [Homo sapiens]
Application: medicine [Homo sapiens, Rattus norvegicus]

Kiel, J.A.; Hilbrands, R.E.; van der Klei, I.J.; Rasmussen, S.W.; Salomons, F.A.; van der Heide, M.; Faber, K.N.; Cregg, J.M.; Veenhuis, M. Hansenula polymorpha Pex1p and Pex6p are peroxisome-associated AAA proteins that functionally and physically interact (1999), Yeast, 15, 1059-1078.
Organisms: Homo sapiens, Komagataella pastoris, Saccharomyces cerevisiae, Yarrowia lipolytica, Ogataea angusta, Rattus norvegicus
Reaction and mechanism: ATP + H2O = ADP + phosphate (an extremely diversified group of enzymes that use the energy of ATP hydrolysis to import and assemble peroxisome components into the organelle. Their molecular masses range from 25 to 600 kDa) [Homo sapiens, Rattus norvegicus, Saccharomyces cerevisiae, Komagataella pastoris, Yarrowia lipolytica, Ogataea angusta]
Natural substrates and products: ATP + H2O -> ADP + phosphate [Homo sapiens, Rattus norvegicus, Saccharomyces cerevisiae, Komagataella pastoris, Yarrowia lipolytica, Ogataea angusta]
Localisation: cytosol [Yarrowia lipolytica, Ogataea angusta]
Cloning: genes PEX1 and PEX6 cloned by functional complementation of corresponding peroxisome-deficient pex mutants [Ogataea angusta]; PEX1 and PEX6 genes cloned [Homo sapiens, Saccharomyces cerevisiae]; PEX1 and PEX6 genes cloned and sequenced [Komagataella pastoris]; PEX6 [Yarrowia lipolytica]

Titorenko, V.I.; Chan, H.; Rachubinski, R.A. Fusion of small peroxisomal vesicles in vitro reconstructs an early step in the in vivo multistep peroxisome assembly pathway of Yarrowia lipolytica (2000), J. Cell Biol., 148, 29-44.
Organisms: Homo sapiens, Komagataella pastoris, Saccharomyces cerevisiae, Yarrowia lipolytica
Reaction and mechanism: ATP + H2O = ADP + phosphate (an extremely diversified group of enzymes that use the energy of ATP hydrolysis to import and assemble peroxisome components into the organelle. Their molecular masses range from 25 to 600 kDa) [Homo sapiens, Saccharomyces cerevisiae, Komagataella pastoris, Yarrowia lipolytica]
Natural substrates and products: ATP + H2O -> ADP + phosphate [Homo sapiens, Saccharomyces cerevisiae, Komagataella pastoris, Yarrowia lipolytica]
Localisation: cytosol [Yarrowia lipolytica]

Titorenko, V.I.; Rachubinski, R.A. Peroxisomal membrane fusion requires two AAA family ATPases, Pex1p and Pex6p (2000), J. Cell Biol., 150, 881-886.
Organisms: Yarrowia lipolytica, Yarrowia lipolytica E122
Reaction and mechanism: ATP + H2O = ADP + phosphate (an extremely diversified group of enzymes that use the energy of ATP hydrolysis to import and assemble peroxisome components into the organelle. Their molecular masses range from 25 to 600 kDa) [Yarrowia lipolytica]
Natural substrates and products: ATP + H2O -> ADP + phosphate [Yarrowia lipolytica, Yarrowia lipolytica E122]
Localisation: cytosol [Yarrowia lipolytica]

Tamura, S.; Matsumoto, N.; Imamura, A.; Shimozawa, N.; Suzuki, Y.; Kondo, N.; Fujiki, Y. Phenotype-genotype relationships in peroxisome biogenesis disorders of PEX1-defective complementation group 1 are defined by Pex1p-Pex6p interaction (2001), Biochem. J., 357, 417-426.
Organisms: Homo sapiens
Variants: G843D (most frequently identified mutation in patients with infantile Refsum disease, protein is rapidly degraded in vivo at 37°C, interaction with Pex6 protein at 50% of wild-type level); L664P (mutation identified in patients with Zellweger syndrome, stable protein, but verly low interaction with Pex6 protein); deletion mutant of residues 634-690, identified in patients with Zellweger syndrome, stable protein, but verly low interaction with Pex6 protein
Application: medicine (phenotype-genotype relationships in peroxisome biogenesis disorders of PEX1-defective complementation group 1)

Shiozawa, K.; Maita, N.; Tomii, K.; Seto, A.; Goda, N.; Akiyama, Y.; Shimizu, T.; Shirakawa, M.; Hiroaki, H. Structure of the N-terminal Domain of PEX1 AAA-ATPase: Characterization of a putative adaptor-binding domain (2004), J. Biol. Chem., 279, 50060-50068.
Organisms: Mus musculus
Crystal structure: N-terminal domain, supradomain architecture is a common feature of organellar membrane-associating AAA-ATPases

Shiozawa Kumik, S.K.; Goda Natsuk, G.N.; Shimizu Toshiyuk, S.T.; Mizuguchi Kenj, M.K.; Kondo Naom, K.N.; Shimozawa Nobuyuk, S.N.; Shirakawa Masahir, S.M.; Hiroaki Hidekaz, H.H. The common phospholipid-binding activity of the N-terminal domains of PEX1 and VCP/p97 (2006), FEBS J., 273, 4959-4971.
Organisms: Mus musculus
Natural substrates and products: ATP + H2O => ADP + phosphate
Localisation: peroxisomal membrane
Variants: K174A (mutant, binds with approximately the same affinity and specificity as the wild-type protein); R135A (mutant, the conserved arginine surrounded by hydrophobic residues is essential for lipid binding)
Cloning: a GST fusion protein containing the PEX1 gene encoding residues 3-180, the N-terminal domain, in pGEX-4T3-PRESAT is constructed
Purification: using glutathione Sepharose
Application: medicine (autosomal recessive mutations in the PEX genes cause peroxisome biogenesis disorders, such as Zellweger syndrome, neonatal adrenoleukodystrophy and infantile Refsum disease)

Ostersetzer, O.; Kato, Y.; Adam, Z.; Sakamoto, W. Multiple intracellular locations of Lon protease in Arabidopsis: evidence for the localization of AtLon4 to chloroplasts (2007), Plant Cell Physiol., 48, 881-885.
Organisms: Arabidopsis thaliana
Function: evolution (Arabidopsis contains four Lon protease-like proteins (AtLon1-AtLon4), predicted to be localized in different cellular organelles, including mitochondria, peroxisomes and plastids. AtLon2 is clustered in group II together with several Lon orthologues, which lack putative organelle N-terminal pre-sequences but contain the peroxisomal C-terminal localization signal, suggesting that plant orthologues within this group are localized to the peroxisomes)
Localisation: peroxisome (subcellular localization study using recombinant GFP-tagged enzyme expression)
Source tissue: leaf
Molecular weight: 98000 Da (about, sequence calculation)
Cloning: AtLon2 expression profile

Fujiki, Y.; Miyata, N.; Matsumoto, N.; Tamura, S. Dynamic and functional assembly of the AAA peroxins, Pex1p and Pex6p, and their membrane receptor Pex26p involved in shuttling of the PTS1 receptor Pex5p in peroxisome biogenesis (2008), Biochem. Soc. Trans., 36, 109-113.
Organisms: Homo sapiens
Natural substrates and products: ATP + H2O => ADP + phosphate
Localisation: cytosol; peroxisomal membrane
Subunits: oligomer (homo-oligomer in the cytosol, hetero-oligomer on peroxisome membranes)
Molecular weight: 104000 Da; 143000 Da
Application: medicine (patients with Zellweger syndrome carry mutations in Pex1p or Pex6p)

Platta, H.W.; Debelyy, M.O.; El Magraoui, F.; Erdmann, R. The AAA peroxins Pex1p and Pex6p function as dislocases for the ubiquitinated peroxisomal import receptor Pex5p (2008), Biochem. Soc. Trans., 36, 99-104.
Organisms: Homo sapiens, Saccharomyces cerevisiae
Natural substrates and products: ATP + H2O => ADP + phosphate [Homo sapiens, Saccharomyces cerevisiae]
Localisation: cytosol [Homo sapiens, Saccharomyces cerevisiae]; peroxisomal membrane [Homo sapiens, Saccharomyces cerevisiae]
Source tissue: fibroblast [Homo sapiens]
Subunits: Pex1p and Pex6p are believed to form heterohexameric structures [Homo sapiens, Saccharomyces cerevisiae]
Application: medicine (more than 80% of all patients with Zellweger syndrome, the most severe peroxisome biogenesis disorder, carry mutations in Pex1p or Pex6p) [Homo sapiens]

Lingard, M.J.; Monroe-Augustus, M.; Bartel, B. Peroxisome-associated matrix protein degradation in Arabidopsis (2009), Proc. Natl. Acad. Sci. USA, 106, 4561-4566.
Organisms: Arabidopsis thaliana
Localisation: peroxisome
Source tissue: cotyledon
Variants: use of the mutants pex6-1 and pex6-1(35S-PEX5) which has decreased resp. elevated PEX5 levels

Nashiro, C.; Kashiwagi, A.; Matsuzaki, T.; Tamura, S.; Fujiki, Y. Recruiting mechanism of the AAA peroxins, Pex1p and Pex6p, to Pex26p on the peroxisomal membrane (2011), Traffic, 12, 774-788.
Organisms: Homo sapiens
Natural substrates and products: in vitro binding assays with GST-fused Pex26p show that Pex1p and Pex6p bind to Pex26p in a manner dependent on ATP binding but not ATP hydrolysis
Substrates and products: ATP + H2O -> ADP + phosphate
Localisation: peroxisome (Pex1p is targeted to peroxisomes in a manner dependent on ATP hydrolysis. Transport of Pex1p and Pex6p is temperature-dependent); peroxisome (Pex6p targeting to peroxisomes requires ATP but not its hydrolysis. Transport of Pex1p and Pex6p is temperature-dependent)
Variants: D662N (Walker-motif mutant: mutant shows a lower level of targeting to EGFP-Pex26p as compared to wild-type); D803N (Walker-motif mutant: mutant is transported to peroxisomes by EGFP-Pex26p to the same level as wild-type); D940N (Walker-motif mutant: mutant shows a normal or slightly increased level of targeting to EGFP-Pex26p as compared to wild-type); K476E (Walker-motif mutant: mutant shows a lower level of targeting to EGFP-Pex26p as compared to wild-type); K605E (Walker-motif mutant: mutant are significantly reduced in translocation to EGFP-Pex26p as compared to wild-type); K750E (Walker-motif mutant: mutant shows a lower level of targeting to EGFP-Pex26p as compared to wild-type); K887E (Walker-motif mutant: mutant are significantly reduced in translocation to EGFP-Pex26p as compared to wild-type)

Miyata, N.; Okumoto, K.; Mukai, S.; Noguchi, M.; Fujiki, Y. AWP1/ZFAND6 functions in Pex5 export by interacting with cys-monoubiquitinated Pex5 and Pex6 AAA ATPase (2012), Traffic, 13, 168-183.
Organisms: Homo sapiens
Natural substrates and products: AWP1 interacts with Pex6 AAA ATPase, but not with Pex1-Pex6 complexes. The ATPase activity of Pex6 modulates its interaction with AWP1
Function: malfunction (in fibroblasts from patients defective in Pex1, Pex6 and Pex26, (all of which are required for Pex5 export) Pex5 stability is decreased); physiological function (results identify AWP1 as a novel cofactor of Pex6 involved in the regulation of Pex5 export during peroxisome biogenesis)
Localisation: peroxisome (AWP1 interacts with Pex6 on the peroxisome)

Aksam, E.B.; Koek, A.; Kiel, J.A.; Jourdan, S.; Veenhuis, M.; van der Klei, I.J. A peroxisomal Lon protease and peroxisome degradation by autophagy play key roles in vitality of Hansenula polymorpha cells (2007), Autophagy, 3, 96-105.
Organisms: Mus musculus, Neurospora crassa, Ogataea angusta, Ogataea angusta NCYC495, Yarrowia lipolytica, Zea mays
Natural substrates and products: the enzyme degrades soluble unfolded and non-assembled peroxisomal proteins, e.g. of a mutant form of dihydrofolate reductase (DHFR) that contains three amino acid substitutions that destabilize the structure of the protein [Ogataea angusta, Ogataea angusta NCYC495]
Function: evolution (Lon is a highly conserved ATP-stimulated protease, which belongs to the family of AAA-ATPases) [Mus musculus, Zea mays, Yarrowia lipolytica, Neurospora crassa]; evolution (Lon is a highly conserved ATP-stimulated protease, which belongs to the family of AAA-ATPases. Peroxismal Lon protease from Hansenula polymorpha shows 39% sequence identity with the putative peroxisomal Lon protease of Mus musculus) [Ogataea angusta]; malfunction (the absence of enzyme HpPln affects the viability of cells blocked in pexophagy, but does not affect cell growth. The number of peroxisomes is enhanced in enzyme deletion mutant cells) [Ogataea angusta]; the enzyme contains an AAA-domain (aa 447-586) and a proteolytic domain (aa 665-857), which harbors the conserved active site serine residue (aa 789). The ATPase domain in Lon proteases is required for ATP?dependent unfolding of the target protein, prior to degradation by the protease domain [Ogataea angusta]; physiological function (most peroxisomal proteins are folded and assembled prior to import. The peroxisomal Lon protease, Pln, plays a role in degradation of unfolded and non-assembled peroxisomal matrix proteins. Whole peroxisomes are constitutively degraded by autophagy during normal vegetative growth of wild-type cells. The peroxisomal Lon protease and degradation of peroxisomes by autophagy are important for cell vitality) [Mus musculus, Zea mays, Yarrowia lipolytica, Neurospora crassa]; physiological function (most peroxisomal proteins are folded and assembled prior to import. The peroxisomal Lon protease, Pln, plays a role in degradation of unfolded and non-assembled peroxisomal matrix proteins. Whole peroxisomes are constitutively degraded by autophagy during normal vegetative growth of wild-type cells. The peroxisomal Lon protease and degradation of peroxisomes by autophagy are important for cell vitality, although the enzyme is not important for the viability) [Ogataea angusta]
Expression: the expression of PLN is not significantly enhanced in glucose-grown cells upon heat shock as reported for the mitochondrial Lon protease, PIM1, of Saccharomyces cerevisiae [Ogataea angusta]
Localisation: peroxisome [Mus musculus, Zea mays, Yarrowia lipolytica, Neurospora crassa]; peroxisome (HpPln is localized in peroxisomes in Hansenula polymorpha, subcellular localization study) [Ogataea angusta]
Variants: construction of the various disruption strains of the Hansenula polymorpha PLN gene, the pln deletion cells grow normally like wild-type cells on methanol at 37°C. Growth is also unaffected at elevated growth temperatures (45°C) or upon heat shock [Ogataea angusta]
Subunits: the enzyme contains an AAA-domain (aa 447-586) and a proteolytic domain (aa 665-857), which harbors the conserved active site serine residue (aa 789) [Ogataea angusta]
Molecular weight: 104900 Da (about, sequence calculation) [Ogataea angusta]
Cloning: gene Lon1, phylogenetic tree [Zea mays]; gene Lonp2, phylogenetic tree [Mus musculus]; gene NCU08303, phylogenetic tree [Neurospora crassa]; gene PLN, phylogenetic tree, recombinant expression of HpPln, a GFP-PLN hybrid gene under control of the PLN promoter, constructed for the subcellular localization study, coexpression of te peroxisomal marker GFP-SKL in Hansenula polymorpha [Ogataea angusta]; gene YALI0F23595g, phylogenetic tree [Yarrowia lipolytica]

Grimm, I.; Erdmann, R.; Girzalsky, W. Role of AAA+-proteins in peroxisome biogenesis and function (2016), Biochim. Biophys. Acta, 1863, 828-837.
Organisms: Arabidopsis thaliana, Escherichia coli, Homo sapiens, Mus musculus, Ogataea angusta, Penicillium chrysogenum, Saccharomyces cerevisiae
Natural substrates and products: ATP + H2O -> ADP + phosphate [Arabidopsis thaliana, Escherichia coli, Homo sapiens, Saccharomyces cerevisiae, Ogataea angusta, Penicillium chrysogenum, Mus musculus]; model of Pex5p export by threading through the central Pex1p-Pex6p pore, overview [Saccharomyces cerevisiae]
Metals and ions: Mg2+ (required) [Arabidopsis thaliana, Escherichia coli, Homo sapiens, Saccharomyces cerevisiae, Ogataea angusta, Penicillium chrysogenum, Mus musculus]
Function: evolution (the enzyme belongs to the a member of the Lon-family of proteases in the AAA+ ATPase superfamily, type I AAA+ ATPase) [Arabidopsis thaliana, Ogataea angusta, Penicillium chrysogenum]; evolution (the enzyme belongs to the a member of the Lon-family of proteases in the AAA+ ATPase superfamily, type I AAA+ ATPase. Based on the domain composition and sequence characteristic of the domains, the Lon-proteases are subdivided into two classes, LonA and LonB. The LonA subfamily are soluble enzymes,which function in the bacterial cytosol and the mitochondrial matrix, whereas LonB predominates in Archaea) [Escherichia coli]; evolution (the enzyme belongs to the AAA+ ATPase family. AAA-proteins belong to the class of P-loop NTPases defined by conserved motifs for NTP-binding (Walker A motif) and hydrolysis (Walker B motif) which are assisted by Mg2+ as cofactor. Pex1p and Pex6p are evolutionary related to Cdc48p/p97) [Saccharomyces cerevisiae]; evolution (the enzyme belongs to the AAA+ ATPase superfamily) [Homo sapiens, Saccharomyces cerevisiae, Mus musculus]; malfunction (a deletion of peroxisomal Lon results in a specific growth defect on media containing oleic acid as a sole carbon source, conditions which require peroxisomal enzymes of the beta-oxidation pathway, the growth defect is accompanied by the formation of protein aggregates in the peroxisomal matrix) [Penicillium chrysogenum]; malfunction (a Lon protease deletion strain does not display a growth defect but a decreased viability of the cells) [Ogataea angusta]; malfunction (Lon2 absence leads to accumulation of enzymes in peroxisomes and results in an accelerated peroxisome degradation by pexophagy) [Arabidopsis thaliana]; malfunction (mutations in the PEX1 gene, which encodes a protein required for peroxisome biogenesis, are themost common cause of the Zellweger spectrum diseases, the by far most abundant Pex1pG843D variation impairs the binding between Pex1p and Pex6p) [Homo sapiens]; malfunction (the PEX6-deletion strain has the most pronounced survival defects of all strains affected in peroxisome function) [Saccharomyces cerevisiae]; metabolism (the enzyme is involved in peroxisome biogenesis) [Arabidopsis thaliana, Escherichia coli, Homo sapiens, Saccharomyces cerevisiae, Ogataea angusta, Penicillium chrysogenum, Mus musculus]; metabolism (the enzyme is involved in peroxisome biogenesis, proteins that play a role in peroxisome biogenesis are collectively called peroxins. Function of Pex1p and Pex6p in peroxisomal matrix protein import, overview) [Saccharomyces cerevisiae]; structural organization and localization of peroxisomal AAA+ ATPases [Arabidopsis thaliana, Escherichia coli, Ogataea angusta, Penicillium chrysogenum]; structural organization and localization of peroxisomal AAA+ ATPases, molecular organization of the Pex1p-Pex6p complex, modeling of the Pex1p-Pex6p mode of action, overview [Homo sapiens, Saccharomyces cerevisiae]; structure-function analysis. AAA-peroxins defective in ATP-hydrolysis of D1 are at least partially functional. In contrast, ATP-hydrolysis of the conserved AAA-domains (D2) of both AAA-peroxins is essential for their function. The conserved D2-domains of Pex1p and Pex6p require hydrolysis of ATP for their function in peroxisome biogenesis, indicating that they may provide the driving force for conformational changes triggered by the AAA-peroxins [Saccharomyces cerevisiae]; structure-function analysis. The D1 of Pex6p does not contain a functional Walker B motif for ATP hydrolysis. AAA-peroxins defective in ATP-hydrolysis of D1 are at least partially functional. In contrast, ATP-hydrolysis of the conserved AAA-domains (D2) of both AAA-peroxins is essential for their function. The conserved D2-domains of Pex1p and Pex6p require hydrolysis of ATP for their function in peroxisome biogenesis, indicating that they may providethe driving force for conformational changes triggered by the AAA-peroxins [Saccharomyces cerevisiae]; the murine Pex1p N-terminal domain lacks hydrophobic amino acids. Structural organization and localization of peroxisomal AAA+ ATPases, molecular organization of the Pex1p-Pex6p complex, modeling of the Pex1p-Pex6p mode of action, overview [Mus musculus]
Function: physiological function (Pex1p and Pex6p are crucial for peroxisome biogenesis, Pex6p functions together with Pex1p in peroxisome biogenesis. The ATP hydrolysis cycle of the AAA+-ATPases is supposed to regulate the assembly and disassembly of the Pex1p-Pex6p complex and its membrane association and release. Role of Pex1p in peroxisomal matrix protein import, overview) [Homo sapiens]; physiological function (Pex1p and Pex6p are crucial for peroxisome biogenesis, Pex6p functions together with Pex1p in peroxisome biogenesis. The ATP hydrolysis cycle of the AAA+-ATPases is supposed to regulate the assembly and disassembly of the Pex1p-Pex6p complex and its membrane association and release. Role of Pex1p/Pex6p in peroxisomal matrix protein import, overview) [Homo sapiens]; physiological function (Pex1p and Pex6p are crucial for peroxisome biogenesis, Pex6p functions together with Pex1p in peroxisome biogenesis. The ATP hydrolysis cycle of the AAA+-ATPases is supposed to regulate the assembly and disassembly of the Pex1p-Pex6p complex and its membrane association and release. Role of Pex6p in peroxisomal matrix protein import, overview) [Saccharomyces cerevisiae]; physiological function (Pex6p functions together with Pex1p in peroxisome biogenesis) [Mus musculus]; physiological function (the enzyme is essentially involved in peroxisome biogenesis, Pex1p provides the energy for import of peroxisomal matrix proteins. Peroxisomal matrix proteins are synthesized on free ribosomes in the cytosol and guided to the peroxisomal membrane by specific soluble receptors. At the membrane, the cargo-loaded receptors bind to a docking complex and the receptor-docking complex assembly is thought to form a dynamic pore which enables the transition of the cargo into the organellar lumen. The import cycle is completed by ubiquitination- and ATP-dependent dislocation of the receptor from the membrane to the cytosol, which is performed by the AAA-peroxins. Receptor ubiquitination and dislocation are the only energy-dependent steps in peroxisomal protein import. The export-driven import model suggests that the AAA-peroxins might function as motor proteins in peroxisomal import by coupling ATP-dependent removal of the peroxisomal import receptor and cargo translocation into the organelle) [Saccharomyces cerevisiae]; physiological function (the enzyme is essentially involved in peroxisome biogenesis, Pex6p provides the energy for import of peroxisomal matrix proteins. Peroxisomal matrix proteins are synthesized on free ribosomes in the cytosol and guided to the peroxisomal membrane by specific soluble receptors. At the membrane, the cargo-loaded receptors bind to a docking complex and the receptor-docking complex assembly is thought to form a dynamic pore which enables the transition of the cargo into the organellar lumen. The import cycle is completed by ubiquitination- and ATP-dependent dislocation of the receptor from the membrane to the cytosol, which is performed by the AAA-peroxins. Receptor ubiquitination and dislocation are the only energy-dependent steps in peroxisomal protein import. The export-driven import model suggests that the AAA-peroxins might function as motor proteins in peroxisomal import by coupling ATP-dependent removal of the peroxisomal import receptor and cargo translocation into the organelle. Pex6p might also have additional functions that appear not to be related to peroxisomes, yeast Pex6p acts as a suppressor for aging defects in mitochondria. Overexpression of Pex6p, but not of Pex1p, restores the import defect of mutant ATP2, the gene encoding the beta-subunit of mitochondrial F1,F0-ATPase, into mitochondria. Function for Pex6p in the prevention of necrotic cell death in yeast) [Saccharomyces cerevisiae]; physiological function (the enzyme is involved in peroxisome biogenesis abd associated with peroxisomal quality control. The Lon protease functions in the degradation of mutated or abnormal proteins as well as short-lived regulatory proteins, in particular those produced under stress conditions) [Escherichia coli]
Function: physiological function (the enzyme is involved in peroxisome biogenesis and associated with peroxisomal quality control) [Penicillium chrysogenum]; physiological function (the enzyme is involved in peroxisome biogenesis and associated with peroxisomal quality control. Lon2 is required for the elimination of unnecessary proteins during the functional transition of glyoxysomes to peroxisomes) [Arabidopsis thaliana]; physiological function (the enzyme is involved in peroxisome biogenesis and associated with peroxisomal quality control. The peroxisomal Lon and autophagy function together in peroxisomal quality control) [Ogataea angusta]
Expression: down-regulated (binding of Pex15p to the Pex1p-Pex6p complex downregulates the ATPase activity of the AAA+-complex, possibly by influencing the D2 AAA+-domain of Pex1p) [Saccharomyces cerevisiae]
Localisation: cytosol [Escherichia coli]; cytosol (the Pex1p/Pex6p-complex shows a dual localization in the cell as it is located in the cytosol as well as at the peroxisomal membrane) [Saccharomyces cerevisiae]; four Lon isoforms localize to mitochondria, plastids and peroxisomes.The peroxisome specific enzyme is Lon2, which carries a PTS1-signal [Arabidopsis thaliana]; presence of two Lon isoforms with one of them located in the peroxisomal matrix [Ogataea angusta]; the AAAdomains of Pex6p seem to influence the Pex6p/Pex15p-interaction and thereby regulate the recruitment of the cytosolic AAA-complex to the peroxisomal membrane, although in opposite fashion. In particular, ATP-binding to D1 of Pex6p stimulates association of the AAA-complex with Pex15p at the peroxisomal membrane while ATP-hydrolysis at D2 seems to trigger the release of the AAA-complex from Pex15p and thus from the membrane [Saccharomyces cerevisiae]; the tail-anchored protein Pex15p in yeast functions as membrane anchors responsible for the recruitment of the Pex1p-Pex6p complex to the peroxisomal membrane, the N-terminal domain of Pex6p interacts with the cytosolic part of Pex15p and mediates the attachment of the Pex1p-Pex6p complex to the membrane [Saccharomyces cerevisiae]; the tail-anchored protein Pex26p in humans functions as membrane anchors responsible for the recruitment of the Pex1p-Pex6p complex to the peroxisomal membrane, the N-terminal domain of Pex6p interacts with the cytosolic part of Pex26p and mediates the attachment of the Pex1p-Pex6p complex to the membrane [Homo sapiens]; the tail-anchored protein Pex26p in humans functions as membrane anchors responsible for the recruitment of the Pex1p-Pex6p complex to the peroxisomal membrane, the N-terminal domain of Pex6p interacts with the cytosolic part of Pex26p and mediates the attachment of the Pex1pPex6p complex to the membrane [Homo sapiens]; peroxisomal membrane (the Pex1p/Pex6p-complex shows a dual localization in the cell as it is located in the cytosol as well as at the peroxisomal membrane. Association of this complex with the peroxisomal membrane is mediated by binding to Pex15p. The predominant part of the tail anchored protein Pex15p faces the cytosol and mediates the peroxisomal membrane association of the AAA-complex via a direct interaction with the N-terminal domain of Pex6p, assembly of the Pex1p/Pex6p-complex and recruitment to the peroxisomal membrane) [Saccharomyces cerevisiae]; peroxisomal membrane (the Pex1p/Pex6p-complex shows a dual localization in the cell as it is located in the cytosol as well as at the peroxisomal membrane. Association of this complex with the peroxisomal membrane is mediated by binding to Pex15p. The predominant part of the tail-anchored protein Pex15p faces the cytosol and mediates the peroxisomal membrane association of the AAA-complex via a direct interaction with the N-terminal domain of Pex6p, assembly of the Pex1p/Pex6p-complex and recruitment to the peroxisomal membrane) [Saccharomyces cerevisiae]; peroxisome (Pex1p is targeted to peroxisomes in a manner dependent on ATP hydrolysis, while Pex6p targeting requires ATP but not its hydrolysis) [Saccharomyces cerevisiae]; peroxisome (structural organization and localization of peroxisomal AAA+ ATPases) [Penicillium chrysogenum]; peroxisome (structural organization and localization of peroxisomal AAA+ ATPases, peroxisomal matrix isozyme) [Ogataea angusta]; peroxisome (structural organization and localization of peroxisomal AAA+ ATPases. Dynamic Pex1p-Pex6p complex assembly at the peroxisomal membrane) [Homo sapiens, Saccharomyces cerevisiae, Mus musculus]; peroxisome (structural organization and localization of peroxisomal AAA+ ATPases. The peroxisome specific isozyme is Lon2, which carries a PTS1-signal) [Arabidopsis thaliana]

Enzyme: EC 3.6.4.7: peroxisome-assembly ATPase.
Class: Hydrolases > Acting on acid anhydrides > Acting on acid anhydrides to facilitate cellular and subcellular movement
Synonyms: Cdc48p, Pex1p, Pex6p, peroxisome assembly factor-2, AFG1, SEC18p, NSF, NSF-like ATPase, PAS1p, PAS1, VCP, TBP1, PAS8, PAF-2, PEX6, lon protease, lon, ATP-dependent lon protease, Pex1, lon2, Cdc48, peroxisome-assembly ATPase, AAA-ATPase, Pex6 AAA ATPase, Pex1p/Pex6p, Pex1/6 AAA+ complex, Pex1/Pex6 complex, Pex1p-Pex6p-complex, peroxisomal Pex1/Pex6 ATPase complex, Pex1p-Pex6p complex, peroxisomal Lon protease, Pln, HpPln, Mm-p, LONP2, Zm-p, Yl-p, Nc-p, AtLon2, LON protease 2, peroxisomal protease LON2, APEM10, peroxisomal Lon-protease, Pex1/Pex6, peroxisome-associated ATPase, ATPase associated with various cellular activities, AAA protein, peroxin ATPase complex, peroxisomal receptor export complex, AAA-complex, Pex1/6p-complex, peroxisomal AAA ATPase complex, AAA+-ATPase, peroxin, peroxisomal AAA complex, p97/VCP, valosin-containing protein, Pex1/6 type II AAA+ complex, PEX1/6, REM, AAA+-type II ATPase, ATPase associated with diverse cellular activities
BRENDA pathways: oxidative phosphorylation
KEGG pathways: Biosynthesis of secondary metabolites; Purine metabolism
MetaCyc pathways: ATP biosynthesis
Lee 1992, Names used: AFG1; Cdc48p; NSF; PAS1p (peroxisome assembly); SEC18p; TBP1 (tat-binding protein); VCP (valosin-containing protein)
Tsukamoto 1995, Protein: chinese hamster [Cricetulus griseus]; human [Homo sapiens]; rat [Rattus norvegicus]
Tsukamoto 1995, Names used: PAS1 [Saccharomyces cerevisiae, Komagataella pastoris]; PAS8 [Komagataella pastoris]
Fukuda 1996, Protein: chinese hamster [Cricetulus griseus]; human [Homo sapiens]; rat [Rattus norvegicus]
Fukuda 1996, Names used: PAF-2 [Homo sapiens, Rattus norvegicus]
Zhang 1999, Protein: human [Homo sapiens]; rat [Rattus norvegicus]
Zhang 1999, Names used: PEX6 (peroxisome assembly factor-2) [Homo sapiens]
Kiel 1999, Protein: human [Homo sapiens]; methylotrophic yeast, strain NCYC495 [Ogataea angusta]; rat [Rattus norvegicus]
Kiel 1999, Names used: Cdc48p [Saccharomyces cerevisiae]; Pex1p [Yarrowia lipolytica, Ogataea angusta]; Pex6p [Yarrowia lipolytica, Ogataea angusta]; SEC18p [Saccharomyces cerevisiae]
Titorenko 2000a, Protein: human [Homo sapiens]
Titorenko 2000a, Names used: NSF-like ATPase [Yarrowia lipolytica]; Pex1p [Yarrowia lipolytica]; Pex6p [Yarrowia lipolytica]
Titorenko 2000b, Names used: Pex1p [Yarrowia lipolytica]; Pex6p [Yarrowia lipolytica]
Tamura 2001, Names used: Pex1
Shiozawa Kumik 2006, Names used: Pex1
Ostersetzer 2007, Protein: LON2 (O64948) (Lon protease homolog 2, peroxisomal; gene LON2 or At5g47040)
Ostersetzer 2007, Names used: AtLon2; lon protease
Fujiki 2008, Names used: Pex1p; Pex6p
Platta 2008, Names used: PAS1p [Homo sapiens, Saccharomyces cerevisiae]; peroxisome-assembly ATPase [Homo sapiens, Saccharomyces cerevisiae]; Pex1p [Homo sapiens, Saccharomyces cerevisiae]; Pex6p [Homo sapiens, Saccharomyces cerevisiae]
Lingard 2009, Names used: PEX6
Nashiro 2011, Names used: Pex1p; Pex6p
Miyata 2012, Names used: Pex6 AAA ATPase
Aksam 2007, Protein: Lonp2 (Q9DBN5) (Lon protease homolog 2, peroxisomal) [Mus musculus]; NCU08303 (Q7SA85) (Lon protease homolog 2, peroxisomal; gene NCU08303) [Neurospora crassa]; PLN (Q2V573) (PLN, Lon protease homolog 2, peroxisomal; i.e. Pichia angusta) [Ogataea angusta, Ogataea angusta NCYC495]; YALI0F23595g (Q6C0L7) (Lon protease homolog 2, peroxisomal; i.e. Candida lipolytica, gene YALI0F23595g) [Yarrowia lipolytica]; LON1 (P93647) (Lon protease homolog 2, peroxisomal) [Zea mays]
Aksam 2007, Names used: HpPln [Ogataea angusta]; LONP2 [Mus musculus, Zea mays, Yarrowia lipolytica, Neurospora crassa]; Mm-p [Mus musculus]; Nc-p [Neurospora crassa]; peroxisomal Lon protease [Ogataea angusta, Mus musculus, Zea mays, Yarrowia lipolytica, Neurospora crassa]; Pln [Ogataea angusta]; Yl-p [Yarrowia lipolytica]; Zm-p [Zea mays]
Grimm 2016a, Protein: LON2 (O64948) (Lon2) [Arabidopsis thaliana]; lon (P0A9M0) [Escherichia coli]; PEX1 (O43933), PEX6 (Q13608) (PEX1 (O43933): PEX1; gene PEX1; PEX6 (Q13608): PEX6; gene PEX6) [Homo sapiens]; Pex1 (Q5BL07), Pex6 (Q99LC9) (Pex1 (Q5BL07): PEX1; Pex6 (Q99LC9): PEX6) [Mus musculus]; PLN (Q2V573) [Ogataea angusta]; Pc21g06860;PCH_Pc21g06860 (B6HJQ3) [Penicillium chrysogenum]; PEX1 (P24004), PEX6 (P33760) (PEX1 (P24004): gene PEX1; PEX1 (P24004): PEX1; PEX6 (P33760): gene PEX6; PEX6 (P33760): PEX6) [Saccharomyces cerevisiae]